MNXR180375: TR_met414_c_v

Reaction: Cellulose [side 1] = Cellulose [side 2]
Mass and charge balanced. Transport between compartments.

The same reaction in each source database:
- ModelSEED rxn33802 (TR_met414_c_v): Cellulose [inside] = Cellulose [outside]
- ModelSEED rxn33803 (TR_met414_c_p): Cellulose [inside] = Cellulose [outside]
- ModelSEED rxn33805 (TR_met414_c_r): Cellulose [inside] = Cellulose [outside]
- ModelSEED rxn33807 (TR_met414_c_g): Cellulose [inside] = Cellulose [outside]
